7-cyano-7-deazaguanine biosynthesis in Escherichia coli O6:K15:H31 (strain 536 / UPEC)

Class: Purine metabolism

Member: 7-cyano-7-deazaguanine synthase, gene queC (ECP_0505), UniProt Q0TKJ7, EC 6.3.4.20
  7-carboxy-7-carbaguanine + NH4(+) + 2 ATP => 7-cyano-7-carbaguanine + 2 AMP + 2 diphosphate + 2 H(+) [RHEA:27982]
  7-carboxy-7-carbaguanine + ATP + H(+) => 7-carboxyadenylyl-7-carbaguanine + diphosphate [RHEA:85175]
  7-carboxyadenylyl-7-carbaguanine + NH4(+) => 7-amido-7-carbaguanine + AMP + 2 H(+) [RHEA:85179]
  7-amido-7-carbaguanine + ATP => 7-iminomethyladenylyl-7-carbaguanine + diphosphate [RHEA:85183]
  7-iminomethyladenylyl-7-carbaguanine => 7-cyano-7-carbaguanine + AMP + H(+) [RHEA:85187]
  Cofactors: Zn(2+)
  Evidence for the pathway: by sequence model
